noto (ZFIN:ZDB-GENE-990415-75)
Organism: Danio rerio
Type: Gene Ontology causal activity model

Annotated activities:
- noto acts causally upstream of or within notochord development [mutant phenotype: PMID 8575325]
- noto acts causally upstream of or within floor plate development [mutant phenotype: PMID 9007233]
- noto acts causally upstream of or within developmental pigmentation [mutant phenotype: PMID 9007256]
- noto acts causally upstream of or within axial mesodermal cell fate specification [mutant phenotype: PMID 8575325]
- noto acts causally upstream of or within adrenal gland development [mutant phenotype: PMID 12668625]
- noto acts causally upstream of or within notochord cell differentiation [mutant phenotype: PMID 8681803]
- noto acts causally upstream of or within axial mesoderm morphogenesis [mutant phenotype: PMID 21172337]
- noto acts causally upstream of or within determination of left/right asymmetry in lateral mesoderm [mutant phenotype: PMID 12702646]
- noto acts causally upstream of or within heart looping [mutant phenotype: PMID 9334285]
- noto acts causally upstream of or within floor plate formation [genetic interaction: PMID 9053309]
- noto acts causally upstream of or within endocardium morphogenesis [mutant phenotype: PMID 22119054]
- noto acts causally upstream of or within regulation of BMP signaling pathway (part of heart jogging) [mutant phenotype: PMID 9334285]
- noto acts causally upstream of or within embryonic heart tube development [mutant phenotype: PMID 12397116]
- noto acts causally upstream of or within pineal gland development [mutant phenotype: PMID 18629869]
- noto acts causally upstream of or within somite development [mutant phenotype: PMID 9007233]
- noto acts causally upstream of or within embryonic heart tube morphogenesis [mutant phenotype: PMID 9334285]
- noto acts causally upstream of or within axial mesoderm structural organization [mutant phenotype: PMID 8575325]
- noto acts causally upstream of or within pronephric glomerulus morphogenesis [mutant phenotype: PMID 10885753]
- noto acts causally upstream of or within determination of heart left/right asymmetry [mutant phenotype: PMID 8660880]
- noto acts causally upstream of or within determination of left/right symmetry [mutant phenotype: PMID 9334285]
- noto acts causally upstream of or within notochord formation [mutant phenotype: PMID 9007233]
- noto acts causally upstream of or within glomerulus development [mutant phenotype: PMID 10885753]